Organism: Homo sapiens

Steps:

1. p-Y-IRS1,p-Y-IRS2 bind PI3K
Reaction: PI3K + p-Y-IRS1,p-Y-IRS2 -> p-Y-IRS1,p-Y-IRS2:PI3K
Compartment: cytosol
IRS1, IRS2 and IRS3 are all known to bind the regulatory subunit of PI3K via its SH2 domain, an interaction that itself activates the kinase activity of the PI3K catalytic subunit (Rivachandran et al. 2001).
Where:
  PI3K = complex of PI3K-catalytic subunit, PI3K-regulatory subunit
  PI3K-catalytic subunit = any of PIK3CA, PIK3CB
  PI3K-regulatory subunit = any of PIK3R1, PIK3R2
  p-Y-IRS1,p-Y-IRS2 = any of p-Y-IRS1, p-Y-IRS2
  p-Y-IRS1: with O4'-phospho-L-tyrosine
  p-Y-IRS2: with O4'-phospho-L-tyrosine
  p-Y-IRS1,p-Y-IRS2:PI3K = complex of PI3K, p-Y-IRS1,p-Y-IRS2
PMID: 11063744
Follows, from another pathway: Dissociation of IRS-P from insulin receptor; IGF1,2:p-Y1161,1165,1166-IGF1R phosphorylates IRS1,2,4
Leads on, in another pathway, to: PI3K-containing complexes phosphorylate PIP2 to PIP3

Participating genes (sub-pathways included) (48): AKT2, FGF1, FGF10, FGF16, FGF17, FGF18, FGF19, FGF2, FGF20, FGF22, FGF23, FGF3, FGF4, FGF5, FGF6, FGF7, FGF8, FGF9, FGFR1, FGFR2, FGFR3, FGFR4, FLT3, FLT3LG, FRS2, GAB1, GAB2, GRB2, HRAS, IRS1, IRS2, KL, KLB, KRAS, NRAS, PDE3B, PDPK1, PIK3C3, PIK3CA, PIK3CB, PIK3R1, PIK3R2, PIK3R4, PTPN11, SOS1, THEM4, TLR9, TRIB3

Name of the pathway: IRS-mediated signalling
Reactome R-HSA-112399

Parent pathway: Insulin receptor signalling cascade; IRS-related events triggered by IGF1R
Sub-pathways:
- SOS-mediated signalling
- PI3K Cascade

Release of phospho-IRS from the insulin receptor triggers a cascade of signalling events via PI3K, SOS, RAF and the MAP kinases.